Olfr572 (MGI:MGI:3030406)
Organism: Mus musculus
Type: Gene Ontology causal activity model

Annotated activities:
- Or51h5 acts causally upstream of or within sensory perception of smell [PMID 14611657]
- Or51h5 acts causally upstream of or within G protein-coupled receptor signaling pathway [PMID 14611657]
- Or51h5 has olfactory receptor activity [PMID 14611657]
Other statements:
- Or51h5 (located in membrane) [PMID 14611657]